Causal activity model. Organism: Danio rerio.

1. activity of pax2a [PMID 34535934]
   is causally upstream of or within closure of optic fissure [PMID 34535934]
Other statements:
- closure of optic fissure
- molecular_function
- pax2a

Gene products: pax2a

Model: Closure of optic fissure enabled by pax2a Drer